RHEA:61060: beta-D-GlcNAc-(1->3)-beta-D-Gal-(1->4)-beta-D-Glc-(1<->1)-ceramide + UDP-alpha-D-galactose = a neolactoside nLc4Cer + UDP + H(+)

Left side:
- beta-D-GlcNAc-(1->3)-beta-D-Gal-(1->4)-beta-D-Glc-(1<->1)-ceramide [N-acetyl-β-D-glucosaminyl-(1→3)-β-D-galactosyl-(1→4)-β-D-glucosyl-(1↔1')-ceramide]: CHEBI:142587; formula C24H40N2O18R2, charge 0; SMILES [1*][C@@H](O)[C@H](CO[C@@H]1O[C@H](CO)[C@@H](O[C@@H]2O[C@H](CO)[C@H](O)[C@H](O[C@@H]3O[C@H](CO)[C@@H](O)[C@H](O)[C@H]3NC(C)=O)[C@H]2O)[C@H](O)[C@H]1O)NC([2*])=O
- UDP-alpha-D-galactose [UDP-α-D-galactose(2−)]: CHEBI:66914; formula C15H22N2O17P2, charge -2; SMILES O=c1ccn([C@@H]2O[C@H](COP(=O)([O-])OP(=O)([O-])O[C@H]3O[C@H](CO)[C@H](O)[C@H](O)[C@H]3O)[C@@H](O)[C@H]2O)c(=O)[nH]1
Right side:
- a neolactoside nLc4Cer [β-D-Gal-(1→4)-β-D-GlcNAc-(1→3)-β-D-Gal-(1→4)-β-D-Glc-(1↔1')-Cer]: CHEBI:90376; formula C30H50N2O23R2, charge 0; SMILES *C(=O)N[C@@H](CO[C@@H]1O[C@H](CO)[C@@H](O[C@@H]2O[C@H](CO)[C@H](O)[C@H](O[C@@H]3O[C@H](CO)[C@@H](O[C@@H]4O[C@H](CO)[C@H](O)[C@H](O)[C@H]4O)[C@H](O)[C@H]3NC(C)=O)[C@H]2O)[C@H](O)[C@H]1O)[C@@H](*)O
- UDP [UDP(3−)]: CHEBI:58223; formula C9H11N2O12P2, charge -3; SMILES O=c1ccn([C@@H]2O[C@H](COP(=O)([O-])OP(=O)([O-])[O-])[C@@H](O)[C@H]2O)c(=O)[nH]1
- H(+) [hydron]: CHEBI:15378; formula H, charge 1; SMILES [H+]
Reaction SMILES (left to right): [1*][C@@H](O)[C@H](CO[C@@H]1O[C@H](CO)[C@@H](O[C@@H]2O[C@H](CO)[C@H](O)[C@H](O[C@@H]3O[C@H](CO)[C@@H](O)[C@H](O)[C@H]3NC(C)=O)[C@H]2O)[C@H](O)[C@H]1O)NC([2*])=O.O=C1C=CN([C@@H]2O[C@H](COP(=O)([O-])OP(=O)([O-])O[C@H]3O[C@H](CO)[C@H](O)[C@H](O)[C@H]3O)[C@@H](O)[C@H]2O)C(=O)N1>>*C(=O)N[C@@H](CO[C@@H]1O[C@H](CO)[C@@H](O[C@@H]2O[C@H](CO)[C@H](O)[C@H](O[C@@H]3O[C@H](CO)[C@@H](O[C@@H]4O[C@H](CO)[C@H](O)[C@H](O)[C@H]4O)[C@H](O)[C@H]3NC(C)=O)[C@H]2O)[C@H](O)[C@H]1O)[C@@H](*)O.O=C1C=CN([C@@H]2O[C@H](COP(=O)([O-])OP(=O)([O-])[O-])[C@@H](O)[C@H]2O)C(=O)N1.[H+]
Status: approved, chemically balanced.
General form of 1 reaction(s):
- a beta-D-GlcNAc-(1->3)-beta-D-Gal-(1->4)-beta-D-Glc-(1<->1)-Cer(d18:1(4E)) + UDP-alpha-D-galactose = a neolactoside nLc4Cer(d18:1(4E)) + UDP + H(+) (RHEA:31499)

Literature: PMID:2960671
